MNXR101465: Metanephrine secretion via secretory vesicle (ATP driven)

Reaction: 2 H(+) [side 1] + 2 ADP [side 1] + 3 (R)-metanephrine [side 2] + 2 phosphate [side 1] = 2 ATP [side 1] + 3 (R)-metanephrine [side 1] + 2 H2O [side 1]
Mass and charge balanced. Transport between compartments.

The same reaction in each source database:
- BiGG MEPIVESSte (Metanephrine secretion via secretory vesicle (ATP driven)): 2 ADP C10H12N5O10P2 [cytosol] + 2 H+ [cytosol] + 2 Phosphate [cytosol] + 3 Metanephrine [extracellular] = 2 ATP C10H12N5O13P3 [cytosol] + 2 H2O H2O [cytosol] + 3 Metanephrine [cytosol]
